Reaction: Reduced acceptor + Hydrogen + N-Hydroxy-amino acid <-> Acceptor + 2-Oxoacid oxime (SABIO-RK)